Caption: Biosynthetic pathway of furanocoumarins and coumarins. Steps in red are characterized in this study. CYP71AJ3 is the psoralen synthase (), CYP71AJ4 is the angelicin synthase ().
Paper: The CYP71AZ P450 Subfamily: A Driving Factor for the Diversification of Coumarin Biosynthesis in Apiaceous Plants. Célia Krieger, et al. Front Plant Sci. 2018;9:820. PMC6018538, F1
Pathway figure: Biosynthetic pathway of furanocoumarins and coumarins
